Curated chemical-gene interactions, Comparative Toxicogenomics Database
Organism: Homo sapiens

The compound results in increased methylation of intron:
- ABAT, ABCA3, ABCC12, ABCC3, ABCC4, ABCC5, ABCC8, ABCG1, ABL2, ABLIM2, ABTB3, ACTL6B, ACTN2, ACTR10, ACTR3C, ADA2, ADAM11, ADAM22, ADAM23, ADAM28, ADAMTS10, ADAMTS14, ADAMTS17, ADAMTS18, ADAMTSL3, ADAP1, ADARB1, ADCY1, ADCY3, ADCY5, ADCY7, ADCYAP1R1, ADGRB1, ADGRB2, ADGRD1, ADGRG2, ADRA1A, AEBP2, AFAP1L2, AFF3, AGBL4, AGK, AHDC1, AKAP14, AKR1C3, ALDH3B2, ALOXE3, AMOTL2, AMZ2, ANAPC2, ANK2, ANKFY1, ANKH, ANKLE2, ANKRD24, ANKRD31, ANKRD40, ANKRD42, ANKS6, ANO2, ANO3, ANTXR2, ANXA2, AP1M1, APBA1, APC, APCDD1L, APOBEC3B, APOD, APOO, AQP1, AR, ARC, ARHGAP19, ARHGAP26, ARHGAP42, ARHGAP44, ARHGDIB, ARHGEF10, ARHGEF3, ARHGEF4, ARID1B, ARID2, ARID3A, ARMCX5-GPRASP2, ARRB1, ARSB, ART5, ASAP2, ASB2, ASB7, ASGR2, ASIC2, ASMER1, ASTL, ASTN2, ATAD3C, ATCAY, ATF3, ATP10A, ATP10B, ATP11C, ATP13A2, ATP2B2, ATP2B3, ATP5PD, ATP6V0D2, ATP6V1B1, ATP7B, ATP8A2, ATP8B3, AVL9, B3GALT5, B3GAT1, B3GAT2, B4GALNT4, BBX, BCAS3, BCAS4, BCAT1, BCKDHB, BCL11B, BCL2L14, BCL9, BCYRN1, BDH1, BEND5, BFSP1, BGN, BICDL1, BICRAL, BMPR2, BORCS8-MEF2B, BRF1, BRI3, BRINP1, BRINP2, BRSK2, BTG4, BTK, BUD23, C13orf42, LRRC74A, PRMT2IP, C16orf46, C19orf18, C1GALT1C1, C1QTNF2, C22orf42, FAM194C (PMID 30157460)
- C5orf67, C6orf132, C8orf34, C9, CAB39L, CABP1, CACNA1D, CACNA1G, CACNA1H, CACNA1S, CACNA2D2, CACNA2D3, CACNG6, CADM2, CAMK1D, CAMK2A, CAMK2B, CAMTA1, CAP1, CAPZB, CARD11, CARM1, CASC9, CASP10, CASS4, CASZ1, CBFA2T3, CCDC149, CCDC158, CCDC167, CCDC17, CCDC18, CCDC30, CCDC33, CCDC57, CCDC68, CCDC73, CCDC88C, CCL25, CCNF, CCR8, CCT4, CD300A, CD300C, CD300H, CD6, CD81, CD82, CDC123, CDC27, CDC45, CDH3, CDH8, CDHR2, CDK15, CDON, CECR2, CELSR1, CELSR3, CENPP, CEP104, CEP85L, CERK, CFAP100, CFAP46, CFAP70, CFAP74, CGREF1, CHCHD6, CHD1L, CHD5, CHST11, CHST8, CIB4, CIT, CLEC4F, CLMN, CLN6, CLRN1-AS1, CLRN2, CMKLR2-AS, CMPK2, CNBD1, CNDP1, CNGA4, CNIH3, CNPY1, CNPY3-GNMT, CNTFR, COL11A2, COL18A1-AS2, COL22A1, COL8A2, COLGALT1, COLQ, COQ7, CORIN, CORO2A, CORO2B, CORO7, CPAP, CPNE2, CPT1A, CPZ, CRABP1, CRACR2A, CRMP1, CRTAC1, CRTAM, CRTC1, CSMD2, CSNK2A1, CTCFL, CTPS2, CUX2, CXCL12, CYFIP1, CYP7B1, CYRIA, CYTH4, DAAM2, DAB2IP, DAO, DAOA-AS1, DAPK2, DAW1, DBP, DBT, DCAF4, DCDC2, DCHS2, DCLK2, DDX20, DDX41, DEPDC5, DEPTOR, DGKG, DGKI, DHFR, DHRS12, DHX35, DHX37, DHX8, DICER1-AS1, DIDO1, DIP2C, DISC1FP1, DISP3, DLG2, DLGAP5 (PMID 30157460)
- DMBT1, DNAH14, DNAH2, DNAI2, DNAI7, DNAJA1, DNAJB13, DNAJB6, DNAJC7, DNM1P46, DNM3, DOC2B, DOCK10, DPP9, DPT, DPYSL2, DPYSL3, DRAXIN, DRC9, DSC3, DSCAM, DSCAML1, DTD2, DUSP4, DYM, DYSF, DZANK1, DZIP1L, EBF3, EEF1A2, EFR3B, EGFL7, EHHADH-AS1, EIF1B-AS1, EIF2AK2, EIF2B3, EIPR1, ELAVL2, ELFN1, ELL, ELOVL2-AS1, ENG, ENPEP, ENTREP1, EP400, EPB41L1, EPB41L4B, EPG5, EPHA8, EPHB2, EPN2, EPS8L3, ERC2, ESYT1, ETFA, EVA1C, EYA1, EZH2, F7, F8, FABP6, FAH, FAM107B, FAM117A, FAM120A2P, FAM161B, FAM169BP, FAM178B, FAM20A, FAM20C, FAM222A, FAM3B, FAM3D, FAM53B, FAM9A, FBLN2, FBLN5, FBN3, FBP1, FBXO6, FBXW10, FCGRT, FCHO1, FERMT1, FGD5, FGF1, FGF14, FGGY, FHAD1, FILIP1L, FLI1, FLT1, FLT3, FLVCR2, FMN1, FMNL2, FMNL3, FNDC1, FNDC3B, FNDC5, FOXN3, FOXO3, FOXP2, FRG1-DT, FRMPD3, FSTL4, FTX, GABBR2, GABRA3, GABRD, GAGE2E, GAK, GALNS, GALNTL6, GANAB, GAREM1, GAS7, GATAD2A, GBA3, GCGR, GCNT7, GDA, GDF3, GFOD3P, GFRA2, GGT5, GJB1, GLIS1, GLIS2, GLOD4, GLT1D1, GLYATL1, GMDS-DT, GNG12, GNG12-AS1, GNG4, GOLGA8DP, GPAT4, GPATCH2, GPC3, GPD1, GPHN, GPLD1, GPM6B, GPR137B, GPR157, GPRIN2, GPSM1, GRAMD1B, GRAP2 (PMID 30157460)
- GREB1, GRID2IP, GRIK1, GRIN2A, GRIN2B, GRK5, GRM4, GRM5, GSDMA, GSG1L, GTF2A1L, GUCY1A2, GUCY2D, GUSBP1, H6PD, HAGLR, HAUS8, HECTD2-AS1, HELZ, HIGD2B, HIP1, HIVEP3, HMCN1, HMCN2, HMX1, HOOK2, HORMAD2-AS1, HPCAL1, HPN-AS1, HPSE2, HS6ST1, HSD17B14, HSD17B6, HSD3B7, HTRA3, IFNGR2, IFT140, IGF2-AS, IGF2BP3, IGFBP2, IGSF11, IGSF9B, IL10RA, IL12A-AS1, IL17RD, IL18R1, IL1RAP, IL1RAPL1, IL4I1, IL4R, IL6R, INPP4A, INPP5D, INSYN2B, INTS9, IQCJ, IQGAP3, IQSEC1, IRF2, ISLR2, ISM1, ISM2, ISOC2, ITGA2B, ITGA5, ITGA6, ITGA9, ITGAD, ITSN1, IVD, JAKMIP1, JAM3, JHY, JMJD7-PLA2G4B, JPH2, KALRN, KANK1, KAT2B, KCNAB2, KCNC2, KCND3, KCNG1, KCNH2, KCNH4, KCNH8, KCNIP1, KCNIP3, KCNIP4, KCNJ5-AS1, KCNK15-AS1, KCNQ1-AS1, KCNQ3, KCNT1, KCTD1, KCTD3, KDM4B, KDM5A, KDM7A, KHDC1, KHSRP, KIAA0930, KIAA1217, KIAA1549L, KIAA1671, KIAA2012, KIF19, KIF1A, KIF25, KIF26B-AS1, KIRREL3, KLF13, KLF16, KLHL26, KLHL29, KNDC1, L2HGDH, L3MBTL4, LAMA3, LARP4B, LCORL, LDB3, LDLRAD4, LEF1, LETM1, LGR6, LHFPL3, LHFPL6, LHPP, LHX1-DT, LHX4, LHX6, LILRB1, LIMA1, LIMS2, LIN28B, LIN52, LINC00051, LINC00189, LINC00269, LINC00299, LINC00423, LINC00469, LINC00486, LINC00624, LINC00824, LINC00836, LINC00934, LINC00955, LINC00963, LINC01016 (PMID 30157460)
- LINC01104, LINC01119, LINC01121, LINC01141, LINC01162, LINC01163, LINC01187, LINC01234, LINC01235, LINC01237, LINC01238, LINC01276, LINC01340, LINC01455, LINC01515, LINC01550, LINC01605, LINC01622, LINC01697, LINC01707, LINC01716, LINC01781, LINC01840, LINC02008, LINC02099, LINC02102, LINC02167, LINC02177, LINC02188, LINC02210-CRHR1, LINC02241, LINC02351, LINC02365, LINC02402, LINC02516, LINC02529, LINC02575, LINC02613, LINC02614, LINC02652, LINC02653, LINGO1, LIPC-AS1, LMAN2L, LMLN, LMOD1, LNCOG, LONRF2, LOXL2, LRBA, LRIG1, LRMDA, LRP5L, LRRC42, LRRC4B, LRRC52-AS1, LRRC8C, LRRC8D, LRRFIP1, LRRK2, LRRN3, LRRTM3, LSAMP, LSM12, LTBP2, LY6E-DT, LY6G6E, LYPD2, LYPD5, LYRM4-AS1, MAGED1, MAGI2, MAN1C1, MANBA, MAP3K14, MAP3K15, MAP3K7CL, MAPK3, MAPKBP1, MASP2, MAST4, MATN2, MB, MBP, MCC, MCF2L, MCU, MDFI, ME3, MECOM, MECP2, MED27, MEG3, MEGF11, MEGF6, MEIOSIN, MEOX1, METTL8, MFAP2, MFGE8, MGAM, MGAM2, MIER2, MIGA1, MINDY4, MIR3667HG, MIR548H3, MIR548H4, MIR646HG, MITF, MKLN1, MKRN2, MMD2, MME, MORN1, MPPED1, MPRIP, MRAP2, MROH5, MROH7, MRTFB, MS4A15, MS4A4E, MSN, MTA3, MTFR1, MUC2, MUC5B, MYHAS, MYLK3, MYO18A, MYO1C, MYO3A, MYO9B, MYRF, MYT1, NAALADL2-AS2, NALCN-AS1, NANOGNB, NANP, NARF, NAV3, NBPF19, NCALD, NCBP1, NCF4, NCK2, NCKAP5, NDST3, NDUFA10 (PMID 30157460)
- NEDD9, NEGR1, NELL2, NETO1, NEURL1B, NFASC, NFATC1, NFATC2, NFIA-AS2, NFRKB, NHEG1, NHS, NHSL2, NIBAN1, NINJ1, NINL, NKAIN4, NKD1, NLRC4, NLRP1, NLRP12, NLRP2, NLRP3, NLRP7, NMNAT2, NMT1, NOC2L, NOD2, NPEPPS, NPM2, NR2F1-AS1, NR2F6, NR5A1, NREP-AS1, NRG1, NRG1-IT1, NRP2, NSG1, NSMCE1, NSUN3, NTAN1, NTF3, NTN5, NUCKS1, NUDT3, NUFIP1, NUFIP2, NUGGC, NUP85, NUP98, NUTM2G, NWD1, OLFM2, OLFML2B, OPHN1, ORC1, OSBPL1A, OSGIN1, OTOA, OTOF, OTUB2, OTUD7A, OXR1, P2RY6, P4HA1, PACRG, PAK4, PALD1, PALM, PALM2AKAP2, PAN3, PAPLN, PARD3B, PARP14, PARVG, PCCA, PCDH9, PCGF3, PCMT1, PCNX2, PCSK5, PCSK6, PDCD6, PDE2A, PDE4A, PDE4B, PDE6A, PDE7B, PDE8B, PDE9A, PDLIM2, PDZD2, PDZD7, PELI1, PEMT, PER2, PFKL, PGLYRP2, PHC3, PHF20, PIK3CD, PIK3R5, PIR, PITPNC1, PITPNM3, PKNOX2, PLA2G4C, PLA2G5, PLB1, PLCB1, PLCG2, PLEKHG1, PLEKHG5, PLEKHH2, PLG, PLOD1, PLPPR2, PLS3, PLVAP, PLXNA2, PLXND1, PM20D1, PODXL, POLR3E, POLR3G, POM121L1P, POP1, POU6F2, PPM1B, PPP1R14C, PPP1R26-AS1, PPP1R9A, PPP2R2B, PPP2R2C, PPP2R3A, PPP5D1P, PPP6C, PPT1, PRDM15, PRDM6, PRG3, PRKAG2, PRKAR1B, PRKCE, PRKCQ, PRKD1, PRKN, PROSER2-AS1, PRPS2, PRRX2 (PMID 30157460)
- PSCA, PSD2, PSMA8, PTGER3, PTGS1, PTK2B, PTPRD, PTPRF, PUS1, NECTIN1, PVT1, PXDNL, PYY, RAB35, RAB36, RAB37, RAB3D, RAB40B, RAB8A, RABEP1, RAD51B, RADIL, RALGAPA2, RALY, RAMP1, RANBP17, RAP2C-AS1, RAPGEF5, RASA3, RASAL1, RASGEF1A, RASGRF2, RASSF4, RBFA, RBFOX3, RBM10, RBM47, RCAN2, RCC1, RCL1, RD3, REEP1, RELN, RENBP, RET, RFTN1, RFWD3, RFX8, RGS6, RHBDL2, RHCG, RHEB, RIMS3, RNF123, RNF19A, RNF213, RNF24, RNF43, RNF6, RNFT2, RNU5F-1, ROR2, RORB, RPL34-DT, RPS19, RRP7A, RSPH14, RSPO1, RTF1, RTN4RL1, RUNDC3A, RUNX1, RUNX3, RYR1, RYR2, RYR3, S100A2, SAMD5, SAMD8, SAP30BP, SARDH, SCHIP1, SCML4, SCN11A, SCP2, SCUBE1, SDHA, SDK2, SDR9C7, SEMA3E, SEMA3F, SEMA4D, SEMA5A, SEMA5B, SEMA6A-AS1, SEMA6D, SENP5, SEPTIN8, SESTD1, SGK1, SGTA, SH3BP1, SH3BP4, SH3RF1, SH3TC1, SHANK1, SHANK3, SHISAL2B, SHROOM2, SIK3, SIM2, SLC12A3, SLC14A1, SLC14A2, SLC15A1, SLC16A2, SLC16A6, SLC1A1, SLC20A2, SLC22A23, SLC25A37, SLC25A48, SLC29A3, SLC2A14, SLC2A3, SLC2A7, SLC35F3, SLC37A1, SLC4A1, SLC5A10, SLC5A4, SLC6A1, SLC6A11, SLC6A17, SLC6A3, SLC7A1, SLC7A6, SLC7A7, SLC7A9, SLC9A1, SLC9A2, SLC9A3, SLC9B1, SLC9B2, SLCO5A1, SLIT3, SLTM, SLX4IP, SLX9, SMAD3 (PMID 30157460)
- SMAD7, SMARCA2, SMARCA4, SMARCD3, SMASR, SMIM11, SMOC2, SMURF1, SNCAIP, SND1, SNTG2, SNX24, SNX29, SNX31, SOBP, SORBS2, SOS1, SOX5, SP2-AS1, SPAG16, SPEG, SPHKAP, SPIDR, SPIN1, SPINT2, SPOCK1, SPPL2A, SPPL3, SPSB1, SRC, SRCAP, SSPOP, SSR2, ST3GAL4, ST8SIA1, STAG2, STARD3NL, STARD8, STAT3, STK10, STK17B, STK32B, STK39, STOX1, STOX2, STPG4, STRA8, STX19, SULF2, SULT1A1, SUZ12P1, SYCP1, SYN2, SYNDIG1, SYNE1, SYT12, SYT6, SYTL3, TACC2, TAFA5, TANC2, TANGO6, TBC1D14, TBC1D15, TBC1D5, TBCD, TBX20, TCEA1, TCERG1L, TDRD10, TDRD9, TEAD4, TENM4, TERT, TEX2, TFDP1, TFEB, TGFBR2, TGFBRAP1, TGM1, TGM2, TGM4, THAP10, THSD4, THSD7A, TIAM1, TIMP2, TIMP3, TIRAP, TLE3, TLN2, TLR5, TM4SF5, TMCC2, TMED10, TMEM161A, TMEM181, TMEM184B, TMEM233, TMEM238L, TMEM255B, TMEM35A, TMEM51-AS1, TMEM71, TMEM91, TMPRSS11E, TNFRSF19, TNFSF11, TNIK, TNR, TOP6BL, TPH2, TPK1, TRABD2B, TRANK1, TRAP1, TRAPPC12, TRARG1, TRERF1, TRIM29, TRIM44, TRIM62, TRMT2B, TRPM1, TRPM4, TRPV1, TRPV3, TSC22D1, TSPAN8, TSPAN9, TSPEAR, TTC23, TTC38, TTC6, TTLL5, TTLL8, TTYH2, TVP23C, TXNRD2, UBE2Q2P1, UBE2QL1, UBE3D, UBTD1, UBXN2A, UCK2, UGT2A2, UHRF1, UIMC1, UMODL1, UNC5A (PMID 30157460)
- UNC79, UNC93A, UNKL, UROC1, USH1C, USH2A, USP15, USP2-AS1, USP45, UVSSA, VAT1L, VIPR2, VIRMA, VLDLR-AS1, VPS13D, VSIR, VSNL1, WBP11, GALNT17, WDFY3, WDR24, WDR38, WNK2, WNT7B, WWOX, XPR1, YIPF2, YPEL1, YY1, ZBTB46, ZBTB5, ZBTB7A, ZC2HC1B, ZDHHC8BP, ZDHHC9, ZFP64, ZFYVE21, ZFYVE28, ZMAT4, ZMIZ1, ZMIZ1-AS1, ZMYM4, ZNF143, ZNF257, ZNF32-AS3, ZNF341, ZNF365, ZNF407, ZNF423, ZNF433-AS1, ZNF519, ZNF532, ZNF564, ZNF626, ZNF652, ZNF680, ZNF708, ZNF737, ZNF775, ZNF814, ZNF815P, ZNF879, ZNF890P, ZNF90, ZNRF3, ZSCAN2, ZSCAN5A, ZYG11B, ZZEF1, ZZZ3 (PMID 30157460)

The compound results in decreased methylation of intron:
- A2ML1, ABCB4, ABI1, ABLIM3, ACACA, ACER1, ACOX1, ACOX3, ACOXL-AS1, ACSBG2, ACSL4, ADAM10, ADAMTS13, ADAMTS19, ADAMTS20, ADAMTSL1, ADGRA2, AFAP1-AS1, AFF2, AFG3L1P, AGAP1, AGO2, AHI1, AIPL1, AKR1D1, AKT1, ALDH1L1, ALDH1L2, ALG13, ALK, ALPL, ALX4, AMDHD2, ANKFN1, ANKHD1, ANKRD26, ANKZF1, ANP32E, ANXA4, AOPEP, AP2A1, APBB2, ARHGAP27, ARHGAP31, ARHGAP35, ARHGEF37, ARHGEF6, ARL14EPL, ARL15, ARRB2, ARSG, ASB4, ASF1B, ASH1L, ASPSCR1, ASXL2, ATOH8, ATP5PO, ATP6V0A4, ATP6V0D1, ATRNL1, AUNIP, AVIL, B4GALT2, BCAP31, BCAR1, BCL7A, BEGAIN, BLACAT1, BRINP3, C19orf44, C2, C3P1, CA5A, CAB39, CACNA2D4, CACUL1, CAMK4, CAPG, CAPN2, CARS1, CARS2, CAVIN1, CBFA2T2, CBLC, CCBE1, CCDC178, CCDC85A, CCDC92, CDC73, CDH18, CDH20, CDK8, CELF5, CEMIP, CEP131, CERS4, CERS5, CFAP99, CHIC1, CHMP1A, CHRNB3, CIMIP2C, CLCNKB, CLTRN, CNOT6, CNR2, CNTLN, CNTN5, COL18A1, COL20A1, COL4A2, COL4A3, COL4A6, COL9A3, COMT, COPG1, CPNE5, CREB3L3, CRTC3, CRTC3-AS1, CRYL1, CSF2RB, CSMD3, CSNK1G2, CSPP1, CTBP2, CTDSP2, CTDSPL2, CTF1, CTIF, CTNNAL1, CTNS, CUX1, DAB1, DCAKD, DCPS, DCTN4, DDI2, DDX11, DELEC1, DENND2B, DGCR2, DGKZ, DHX30, DIRAS1, DLG5, DLGAP1-AS4, DNAAF9, DNAH10 (PMID 30157460)
- DNAH9, DNAJC5, DOCK4, DOCK8, DOCK9, DONSON, DOP1B, DPH6, DPP6, DPP8, DPY19L3, DRC11, DTNA, DYNC1H1, DYNC2H1, DYNC2I2, EDEM2, EDIL3, EEF2K, EFHD1, EFNA2, EHMT1, ELF4, ELF5, EML4, ENPP2, ENPP7, EPHA10, ERC1, ERCC5, ERG, ERV3-1-ZNF117, ESPN, ESRRG, EXD3, EXOG, FAAP20, FAM171A1, FAM222A-AS1, FAM47E, FAM78A, SACK1B, SACK1F, FAM86EP, FARP1, FBLN1, FBN1, FBP2, FBXO31, FBXW8, FERMT3, FFAR4, FILIP1, FLCN, FMN2, FNTB, FOLH1B, FOXN4, FOXO6, FREM1, FRMD8, FRMPD1, FSD2, FSTL5, FTO, FUT5, GAB3, GABRR1, GALNT2, GAPVD1, GBE1, GCM1, GDPD5, GGT2P, GLT8D2, GMEB1, GNA14-AS1, GNAO1, GNG2, GNG7, GNPAT, GOLGA3, GON4L, GPC5, GPR108, GRB2, GRIK5, GRIN1, GRIP2, GRK1, GSDMD, GUCY2C, GYG2, HACL2, HAUS7, HDAC4, HDAC9, HECW1, HEXIM2, HGF, HIPK2, HLCS, HM13, HMOX2, HPD, HS3ST3B1, HSPA12A, IFI30, IGDCC4, IGFN1, IGSF21, IKBKB, IMMP2L, INTS7, INTS8, IQCE, ITGA11, ITGA3, ITGAE, ITPR2, JAKMIP3, JDP2, KANK4, KCNK4, KCTD5, KIAA0825, KIF4A, KIF6, KPNA5, KSR1, KSR2, L3MBTL2, LANCL1-AS1, LCMT1-AS1, LCOR, LENG8, LFNG, LGI2, LHFPL7, LIFR-AS1, LINC00448, LINC00592, LINC00670, LINC01100, LINC01322, LINC01331, LINC01361, LINC01411, LINC01505, LINC01512 (PMID 30157460)
- LINC01514, LINC01790, LINC01841, LINC01842, LINC02091, LINC02103, LINC02133, LINC02202, LINC02245, LINC02288, LINC02387, LINC02492, LINC02511, LINC02538, LINC-PINT, LINGO2, LMF1, LMNA, LONP1, LPCAT1, LRGUK, LRP5, LRP8, LRRC32, LRRC7, LRRCC1, LRRK1, LSM14A, LSMEM1, LSS, LY86, LY96, LYPD6, MAGEC3, MALRD1, MAMDC4, MAMLD1, MAN1A2, MAP3K20, MAP6D1, MAPKAP1, MAPKAPK5, MARCHF1, MATCAP1, MATN3, MCHR2-AS1, MCOLN2, MDN1, MED13, MED13L, MEIS3, MFN2, MGAT4A, MGMT, MICU1, MIPEP, MIR100HG, MIR1-1HG, MIR3663HG, MIR9-3HG, MIR99AHG, MN1, MOB2, MPND, MRC2, MRLN, MRM3, MROH8, MSC-AS1, MSH4, MSX2, MTHFD1L, MYCN, MYL2, MYL5, MYLK4, MYO16, MYO7B, MYO9A, MYRFL, N4BP2L2, NADSYN1, NALF1-IT1, NBDY, NBEAL2, NCAM1, NCBP3, NCOA1, NCOR1P1, NDUFA8, NDUFC2, NEDD4L, NEGR1, NELFA, NENF, NEURL3, NFIC, NFKBIB, NHERF1, NIM1K, NKAIN2, NLGN1, NOL10, NOL4L, NOL9, NOTCH3, NOX4, NR2C1, NR5A2, NT5C1A, NTHL1, NTN1, NUP62, NXNL2, ODAD1, OGFOD3, OIP5, OSBP2, OSCP1, OSTF1, OTOP2, OXSR1, P3H3, PAPPA, PARN, PARP11, PASD1, PATJ, PAX2, PCDH15, PCLO, PCOLCE, PDE4C, PDE7A, PDXDC1, PECR, PELATON, PEX14, PHF21B, PHF8, PHLPP1, PID1, PIK3C3, PIP4K2A, PITX1-AS1, PKD1L1, PKDCC, PKIG, PLAG1, PLCH2 (PMID 30157460)
- PLEKHA5, PLXNB2, POLD1, PPME1, PPP2R5E, PPP4R2, PPP6R1, PREX1, PRKCA, PRKCZ, PRKDC, PRKG1, PROCA1, PRORP, PRR5L, PSPC1, PSTPIP2, PTDSS2, PTPN11, PTPN7, PTPRJ, PTPRM, PUDP, QTGAL, R3HCC1L, RAB5B, RAB6A, RAD51, RAF1, RALGDS, RAP1GAP2, RAPGEF1, RAPGEF4, RAPGEF6, RARB, RASGRF1, RASSF2, RB1, RBM19, RCN3, RDH13, RECQL5, RGL1, RGPD1, RGS7, RHBDF2, RHBDL3, RIGI, RIMKLB, RIMS2, RIN2, RNF212B, RNF220, RNF32-DT, RNGTT, ROBO1, RORB-AS1, ROS1, RPL39L, RPTOR, RRP1B, RTEL1, RTKN2, SAFB, SAGE1, SAMD3, SAMM50, SART1, SBNO1, SCNN1D, SELPLG, SEPTIN9, SFMBT1, SFMBT2, SH3BP5, SHB, SHQ1, SIDT1, SLAIN2, SLBP, SLC22A11, SLC25A12, SLC25A20, SLC27A2, SLC36A2, SLC38A8, SLC39A11, SLC39A14, SLC51A, SLC8A1, SLIT2, SMAD6, SMPD3, SMTNL2, SNPH, SNX25, MTCL1, SORL1, SOX2-OT, SPATA13, SPATA21, SPI1, SPIDR, SPIRE2, SPON1, SPTBN2, SPTLC2, SPTLC3, SRGAP3, SRL, SSBP3, STAP1, STARD13, STK3, STK32C, STK36, STRBP, STXBP1, SUGP1, SYMPK, SYNE2, TAB3, TADA1, TAF15, TAOK1, TASL, TBC1D3G, TBC1D3P5, TBL1XR1, TCF25, TCF4, TCF7, TDRD3, TEX26-AS1, TEX29, TFDP2, TGFA, THEMIS2, TKT, TMC1, TMC4, TMEM163, TMEM178B, TMEM201, TMEM225B, TMEM250, TMEM270, TMEM45B, TMEM92, TMIE (PMID 30157460)
- TMOD1, TOGARAM2, TOMM20, TOPAZ1, TPTE2P5, TRAPPC6A, TRDMT1, TRDN, TRHDE, TRIM71, TRIM8, TRIP12, TRNP1, TSGA10, TSHZ2, TSPAN10, TSPAN18, TSSC4, TTC28, TTC4, TTYH1, UBE2D2, UBE2L3, UBE3A, UBE4B, UBR1, UPF2, USP13, USP20, UTP6, VAC14, VGLL4, VPS13B, VPS45, VPS4A, VPS52, VWA2, VWF, WDR25, WDR62, WDR70, WT1, XKR7, XYLB, YEATS2, YES1, ZBBX, ZBED3-AS1, ZBTB32, ZC3H12C, ZFP41, ZFYVE1, ZMAT3, ZMAT5, ZNF234, ZNF316, ZNF417, ZNF48, ZNF554, ZNF600, ZNF605, ZNF609, ZNF674, ZNF695, ZNF787, ZNF808 (PMID 30157460)

The compound affects the methylation of intron:
- ABCC1, ABR, ACOT11, ADAMTS2, ADARB2, ADCY2, ADGRV1, AGFG2, AHNAK, AKNA, ANK1, ANO1, ARHGAP39, ATP11A, ATP7A, AUTS2, B4GALNT3, B4GALT1, BACE2, BIN3, CACNA1C, CACNA1I, CACNG2, CALN1, CASK, CCDC146, CCDC63, CCNY, CCSER1, CD8B, CDC42BPB, CDH23, CDH4, CDK14, CELF4, CES5A, CHN2, CLK3, CLPTM1, CMIP, CNTN1, CNTN4, COL13A1, COL23A1, COL4A5, COL5A1, CPAMD8, CRB1, CREB5, CSMD1, CYFIP2, DACT2, DIAPH2, DIRC3, DLGAP1, DLGAP2, DLGAP4, DNAH1, DNAH8, DPF1, DPF3, DUSP22, EFCAB6, ELFN2, EMILIN2, EPCAM-DT, EPS15L1, ESR1, ETV6, FAM120C, FAM13A, FANCC, FBLN7, FBXL7, FGF12, FHIT, FHOD3, FRMD4A, GLI2, GMDS, GPT2, GRID1, GRIK4, GTF2IRD1, HCN4, HYDIN, INPP5A, INSR, ITPK1, JARID2, JPH3, KAZN, KCNAB1, KCNK2, KCNMA1, KCNN3, KCNQ1, KDM4A, KIF26A, KIF26B, LARGE1, LINC00578, LINC00693, LINC01115, LINC01134, LINC01169, LINC01317, LINC02227, LMX1B, MACROD1, MAD1L1, MAML3, MAP4K3, MEF2C-AS1, MIR1268A, MLLT3, MRTFA, MSRA, MYOM2, NALF1, NCOR2, NFAM1, NFIX, NTNG2, NTSR1, NXN, OBSCN, PAX7, PC, PDE1C, PEPD, PFKFB3, PHACTR1, PKD1L2, PKP1, PLD5, PRDM16, PRR12, PRR5, PTCHD1-AS, PTPRN2, QRICH2, RAB11FIP4, RASEF, RBPMS2, RFX2, RGS12, ROBO2, RORA, RPS6KA2 (PMID 30157460)
- SCARA5, SDK1, SEC24A, SGCZ, SH3PXD2A, SH3RF3, SHANK2, SHISAL1, SIPA1L3, SLC23A1, SORCS2, SSBP2, ST8SIA2, SYN3, TBC1D22A, TJP1, TMC3-AS1, TMEM132D, TMEM266, TMTC2, TNRC18, TNRC6A, TNS1, TOX3, TRAPPC9, TRIO, TSNARE1, TTLL6, ULK4, UNC13A, VAV2, XPNPEP2, ZNF664-RFLNA (PMID 30157460)

The compound results in increased methylation of exon:
- ACLY, ADAMTS14, ADGRV1, CRYBG2, ALDH1A3, AMER1, AMER3, ANXA8L1, APMAP, ARHGEF11, ARSH, ATXN7L2, B3GALT5, BAG6, BOC, BRINP2, BSN, CACNA1C, CAMKV, CAPN8, CAPN9, CC2D1B, CCDC42, CELA2A, CES5A, CFAP52, CFAP61, CIB2, CLSTN2, CNNM3, CNOT3, COG8, COL8A2, COL9A2, COL9A3, COLQ, CRIM1, CSF2RB, DACT2, DBN1, DET1, DSCAML1, E2F4, EDAR, EHBP1L1, ELOF1, EPHA1, FGD5, FLNA, FSTL4, GABRA3, GAP43, GAS7, GATA2, GGTLC1, GJB4, GPA33, GPR32, HEATR5B, HOXC12, IGSF11, IL17REL, IQSEC3, ITPKB, JHY, JUP, KCNA2, KIAA0319, KIF19, KLHL29, KMT2A, KMT2B, KRT23, KRT5, MAN2A2, MAP4K2, MARCHF10, MARCO, MBNL1, MEGF8, METTL21C, MOV10, MPPED1, MYBPHL, MYO1G, MYO5C, MYO7B, NALF2, NLRP8, NLRP9, NPHP4, NRAP, NUDT1, NUP210, NXPH3, OBSCN, OTOF, P2RX3, PCDH9, PCED1A, PDE9A, PDLIM3, PELO, PIK3CD, PLCD3, PLCG2, PLEKHH3, POLD2, PRDM16, PRRC2A, PTK2B, RAD54L, RAP1GAP2, RREB1, RSPH1, RYR1, SCUBE1, SERPINA10, SERPINC1, SGSM2, SHKBP1, SIGLEC10, SIGLEC14, SLC6A17, SLITRK5, SMPDL3B, SORCS2, SPATA31A3, SPI1, SYNDIG1, SYNE4, TES, TFAP2C, TIMD4, TMEM119, TMIGD2, TMPRSS13, TNN, TRH, TTBK1, TTBK2, TTC34, VPS13C, VWA5B1, WDFY1, WDTC1, WWP2, ZBED4, ZFHX2, ZMYND15 (PMID 30157460)
- ZNF485, ZNF831, ZSCAN32 (PMID 30157460)

The compound results in decreased methylation of exon:
- ACAD9, AIRE, ATP1A2, AXL, BLK, CATSPERG, CCDC70, CDR2L, CDX2, CEBPE, CES3, CFAP221, CKAP2, COL17A1, CPA2, CPNE5, CPT1C, CYP27B1, DAG1, DCAF11, DNAH1, DOC2A, DOCK5, EPPK1, RIPOR1, SACK1F, FAT2, FBXO17, FIBP, GATD1, GFAP, GOLGA6A, GPANK1, HERC3, HUWE1, IGSF9, INPP5D, INSR, IRF9, JAK3, KANK1, KRT33A, KSR1, LAMC3, LRRC25, MAZ, MDN1, MST1R, MUC19, MYH7, NAV2, NCAM1, NDUFV1, NMT1, NYNRIN, OLFML2B, OTOGL, PDZRN3, PHLDB1, PHLDB3, PIEZO2, POLR1A, POPDC2, PREX1, PRX, PTPRH, R3HDM2, RANBP3, RAP1GAP, RBM20, RHO, RNF43, SCNN1B, SEC16A, SETBP1, SGF29, SH2D7, SH3D19, SHC1, SIRPB1, SLC6A12, STAB1, TAPBP, TCHH, TGIF2LX, TJAP1, TIPE3, TPCN1, TRIM66, UBAP2L, UNC13D, URB1, USP11, ZBTB18, ZBTB38, ZBTB44, ZER1, ZNF674, ZNF862 (PMID 30157460)

The compound results in increased methylation of promoter:
- ARAP1-AS2, ARID3C, ASB2, BLTP3A, BTBD3, C12orf57, C1QTNF4, C5AR1, CACHD1, CCP110, CDH23, CFAP74, CIMAP1D, CLDN4, COL18A1, CSF2RB, CYRIB, DAG1, DRC11, DUSP5, DYDC2, EMC10, ENTPD3, F7, FAM218A, FBLN2, FDX2, FGD4, GALNT8, GANAB, GJB2, GK, IER3IP1, IL12RB1, IPO7, IPPK, IRF3, KCNAB2, LINC00304, LINC00518, LINC01300, LINC01305, LINC01754, LINC01806, LINC01927, LINC02092, LINGO1, LSP1, LUNAR1, LZTS1-AS1, MIR138-1, MIR3158-1, MIR4506, MIR4749, MIR5189, MIR659, MUC12, NDRG4, NKX2-2, NOS3, OR6C65, OR8B8, OSR1, PHACTR4, PLPP2, PLUT, POTEG, PPCS, PRND, RBM4, SACM1L, SCMH1, SERPINE2, SIRPB2, SNORD102, SOST, SPATA25, SPEG, SSR2, TBC1D3E, TFR2, THNSL2, TNNC2, TRIM51HP, TUSC3, TXNRD2, UBXN6, UROC1, VAT1L, WDR82, WNT10A, ZNF620, ZNF629, ZNF875 (PMID 30157460)

The compound results in increased methylation of polyA tail:
- ATP11AUN, ATP2A3, BCL7C, CLMB, FAM194C, CLEC11A, DLK1, ERI3, EVL, GABPB2, GAL3ST2, GATA2, GNA15, GPR156, GSC, H2AX, HMX1, ICAM2, IDH3G, ISM1-AS1, ITIH5, ITPKA, KCNJ12, KLHL5, KRT3, LGALS17A, LILRA5, LINC00111, LINC00339, LINC00479, LINC00663, LINC01166, LINC03042, LONP2, LPAR5, MBD3, MINDY4, MIR1227, MIR3619, MIR4297, MIR7-3HG, MROH6, MXRA7, NDUFA1, NEAT1, NEK5, NKRF, NRP2, NYX, PIEZO1, PLEKHS1, PNMA6F, POLR2F, REXO1, S1PR2, SCN4B, SCUBE1, SDK1, SLC13A2, SLC27A2, SLC2A14, STK32C, TCEAL9, TDRKH-AS1, TFF3, TOR2A, TPO, TPSAB1, TRPT1, TSHZ3, TST, TTC24, USP36, ZNF141 (PMID 30157460)

The compound results in decreased methylation of promoter:
- ARHGAP27, C3orf80, CBR3, CCKBR, CIROZ, CRABP1, CTRB1, DYNLL2, ETS2, EZHIP, GJD3, GUSBP4, HELZ2, HUNK, IFNGR2, IGSF9, IPO4, IRGC, JUND, LINC00842, LINC01341, LINC01703, LINC01772, MIR3944, MIR4758, MIR9-2HG, MIR99B, MRPL28, MT3, MYD88, NOX5, NTRK2, NUP210L, PHAF1, PKD1P6-NPIPP1, PRKCH, PTPRE, QARS1, RAB39B, RIC8B, RIMKLB, RPL13A, RPL26L1, SLURP2, SNAR-D, STPG3, TBC1D3JP, TEX264, TMEM210, WNK3, ZNF702P, ZNF750, ZNF83, ZNRF3, ZSCAN1 (PMID 30157460)

The compound results in decreased methylation of polyA tail:
- ACOT1, ANO7, BLOC1S6, C11orf98, RHEX, CCAT2, EDF1, ENDOV, SACK1G, GABRA1, GLI2, H4C3, HNRNPM, HSH2D, LBHD2, LINC01456, LINC01486, LINC02037, LINC02237, LINP1, MIR1268A, MIR300, MIR6887, MLH1, MS4A4E, MYL9, NAPRT, PACRG-AS1, PAF1, PANO1, PFKFB4, PPHLN1, PYGB, RAD9A, RGL3, RGS9, RPP25L, SDHAF1, SLC67A1, SNORD167, TALDO1, THSD4, TMEM221, TUBGCP3, WDR27, ZDHHC19, ZNF517 (PMID 30157460)

The compound results in increased methylation of 3' UTR:
- C20orf203, CAMKK1, CD300C, CRTC1, CRX, CTIF, CYP27C1, DEF8, DENND1A, DLL4, ENGASE, ERG, GFRA2, IL2RB, LIPG, LRRC3, METTL16, NAP1L4, NATD1, NR2E3, OTUD7B, PAK6, PLA2G2F, PLEKHG4B, PRDM11, PRELP, PSMD3, RAB3C, SEMA3G, SPDYE4, STOML1, SYNGR1, TENM3, TSNARE1, TSPAN4, VENTX, WNT9A, ZMIZ1, ZNF714 (PMID 30157460)

The compound results in decreased expression of mRNA:
- ADCY10, ASPG, ASS1, CDH23, DEPDC1, FREM2, IL7, KATNAL2, KCNMA1, MYRIP, OLFM1, RTP4, SLC25A48, SLC2A4, STARD4-AS1 (PMID 31555880)
- ABCB11, ABCB4, ABCC3, ALB, CYP2E1, FABP1, FTL, HAO2, MIR122, NR1I3, S100A8, TF, TFR2, THRSP (PMID 28935588)
- APOA1, F10, GRHPR, POM121L1P, SYNPO, TMPRSS6 (PMID 30157460)
- PDCD4, TPD52 (PMID 21873647)

The compound results in increased expression of mRNA:
- ACO1, ASAH1, CD36, CP, DDIT3, HAMP, ICAM1, OSMR, PROM1, SLC11A2, SLC40A1, TFRC (PMID 28935588)
- COL5A2, FHIT, GNMT, KCNMA1, RRAD, THRSP (PMID 35690182)
- ANTXR1, ATP8B5P, DUSP13B, GJD3, SLC16A5 (PMID 30157460)
- TNFAIP3, TPD52 (PMID 21873647)
- DUOX1 (PMID 31555880)

The compound results in decreased methylation of 3' UTR:
- ADCY1, AFAP1, ARHGAP45, ARHGEF15, BMPR1A, CHRNA2, DPCD, DSTYK, FBXL20, GNAO1, MKNK2, MYH11, NCS1, PAFAH2, PDE1C, RASD1, SAP130, SEZ6L, TNRC6B, TTBK1, VSIR (PMID 30157460)

The compound results in increased methylation of 5' UTR:
- C16orf89, COL16A1, GBGT1, KRTAP5-9, KSR1, RRBP1, ST18 (PMID 30157460)

The compound results in increased methylation of gene:
- ADCY10, ASPG, ASS1, CDH23, RTP4, STARD4-AS1 (PMID 31555880)

The compound affects the methylation of 3' UTR:
- BOK, PDCD1, REEP4, TSPAN9, UNC5B (PMID 30157460)

The compound affects the methylation of exon:
- ABLIM2, AKNA, COL2A1, LAMA3 (PMID 30157460)

The compound results in increased expression of protein:
- CD44, FTL, SOX9 (PMID 28935588)

The compound results in decreased expression of protein:
- HNF4A, TF (PMID 28935588)

The compound affects the expression of mRNA:
- IREB2 (PMID 28935588)

The compound results in decreased methylation of 5' UTR:
- LRTM2 (PMID 30157460)

The compound affects the methylation of polyA tail:
- MIR551A (PMID 30157460)

Interactions in context:
- the compound inhibits the reaction [HNF4A protein binds to TF promoter] (PMID 28935588)

Effects on cell and tissue processes:
- [sodium arsenite affects amine metabolic process] which results in decreased abundance of the compound, in Hep G2 Cells (PMID 38734222)
- the compound results in decreased histone H4-K20 dimethylation, in Liver, Cell Line (PMID 30157460)
- the compound results in decreased positive regulation of hepatocyte differentiation, in Hepatocytes, Cell Line (PMID 28935588)

Compound: Methapyrilene (MeSH D008701)
